Reaction: H2O + Glycyrrhizinate <-> D-Glucuronate + Glycyrrhetinic acid monoglucuronide (SABIO-RK)

Penicillium purpurogenum: beta-glucuronidase (EC 3.2.1.31). Source: Identification of isoliquiritigenin as an activator that stimulates the enzymatic production of glycyrrhetinic acid monoglucuronide (PMID 28970510).
  H2O + Glycyrrhizinate => Glycyrrhetinic acid monoglucuronide + D-Glucuronate; tissue mycelium; activated by Isoliquiritigenin; rate law Michaelis-Menten; pH 5, 40 °C; concentration(Isoliquiritigenin) 0.001 M, Km(Glycyrrhizinate) 0.00026 M, concentration(Glycyrrhizinate) 0 to 0.005 M, Vmax 2.917e-07 M s^-1, Vmax/Km(Glycyrrhizinate) 0.001111 s^-1
  Glycyrrhizinate + H2O => D-Glucuronate + Glycyrrhetinic acid monoglucuronide; tissue mycelium; rate law Michaelis-Menten; pH 5, 40 °C; Km(Glycyrrhizinate) 0.00041 M, Vmax/Km(Glycyrrhizinate) 0.0003056 s^-1, concentration(Glycyrrhizinate) 0 to 0.005 M, Vmax 1.25e-07 M s^-1